Text mining of the figure suggests these Homo sapiens genes: CTNNB1, DAB2, SMAD2, NANOG, CRIPTO, PECAM1, SMAD1, SMAD4, SMAD5, SMAD3, NODAL
Text mining of the figure suggests these Mus musculus genes: Ctnnb1, Dab2, Smad2, Nanog, Cripto, Pecam1, Smad1, Smad4, Smad5, Smad3, Nodal

Caption: Cripto is one of the earliest EPI markers. Cripto-positive cells display a salt-and-pepper distribution and co-localize with Nanog-positive cells (light green) within the ICM of the pre-implantation blastocyst (E3.5). Next, Cripto expression becomes homogeneous in the late blastocyst (E4.5), marking all the cells of the EPI (dark green), whereas it is absent in both the TE (dark blue) and in the PrE (light blue). In mouse ESCs, surface Cripto is heterogeneous and highly dynamic and correlates with high levels of pluripotency markers. Moreover, Cripto regulates mouse ESC self-renewal by positively modulating the canonical Wnt/β-catenin pathway. Conversely, Cripto regulates the metabolic reprogramming that occurs in the transition from ESCs to EpiSCs, at least in part through the Nodal/Smad2/Pgc-1b axis. Finally, Cripto/Nodal/Smad2 sustains mouse EpiSC/hESC self-renewal and prevents transdifferentiation towards the trophoblast lineage, by repressing BMP/Smad1-5 signalling. Our findings place Cripto at the interface of the mouse and human pluripotency networks, and provide unprecedented evidence that it restricts ESC differentiation potential towards embryonic tissue.
Paper: Cripto is essential to capture mouse epiblast stem cell and human embryonic stem cell pluripotency. Alessandro Fiorenzano, et al. Nat Commun. 2016;7:12589. PMC5025790, F9
Pathway figure: Cripto is essential to capture mouse epiblast stem cell and human embryonic stem cell pluripotency
